An enzyme

## Reaction
- (1) P1,P6-bis(5'-adenosyl)hexaphosphate + H2O = adenosine 5'-pentaphosphate + AMP
- (2) P1,P5-bis(5'-adenosyl)pentaphosphate + H2O = adenosine 5'-tetraphosphate + AMP

## Reactions in KEGG
- P1,P6-Bis(5'-adenosyl)hexaphosphate + H2O <=> Adenosine 5'-pentaphosphate + AMP (R09881)
- Bis(5'-adenosyl) pentaphosphate + H2O <=> Adenosine tetraphosphate + AMP (R09882)

## Substrates
- P1,P6-bis(5'-adenosyl)hexaphosphate; H2O; P1,P5-bis(5'-adenosyl)pentaphosphate

## Products
- adenosine 5'-pentaphosphate; AMP; adenosine 5'-tetraphosphate

Name of this enzyme: diadenosine hexaphosphate hydrolase (AMP-forming)
EC 3.6.1.60
Class: Hydrolases > Acting on acid anhydrides > In phosphorus-containing anhydrides
Systematic name: P1,P6-bis(5'-adenosyl)hexaphosphate nucleotidohydrolase (AMP-forming)
Also called: hAps1; NUDT11 (gene name); hAps2; NUDT10 (gene name)

## Comment
- A divalent cation is essential for activity. Mn2+ (2--6 mM) is most effective. The enzyme controls intracellular levels of P1,P5-bis(5'-adenosyl)pentaphosphate and P1,P6-bis(5'-adenosyl)hexaphosphate. Weak activity with P1,P4-bis(5'-adenosyl)tetraphosphate. Marked preference for adenine over guanine nucleotides.

## History
- EC 3.6.1.60 created 2012

## References
- Leslie NR et al. Cloning and characterisation of hAps1 and hAps2, human diadenosine polyphosphate-metabolising Nudix hydrolases. BMC Biochem 3:20 (2002) PMID:12121577
- Safrany ST et al. The diadenosine hexaphosphate hydrolases from Schizosaccharomyces pombe and Saccharomyces cerevisiae are homologues of the human diphosphoinositol polyphosphate phosphohydrolase. Overlapping substrate specificities in a MutT-type protein. J Biol Chem 274:21735-40 (1999) PMID:10419486
